Operon: rrsA-ileT-alaT-rrlA-rrfA
Species: Escherichia coli K-12 MG1655
Database: RegulonDB 14.5
Location: 4035531-4040636, forward strand
Promoter sequences: the transcription start is the capital letter

Genes in order:
1. rrsA (b3851): 16S ribosomal RNA
2. ileT (b3852): tRNA-Ile(GAU)
3. alaT (b3853): tRNA-Ala(UGC)
4. rrlA (b3854): 23S ribosomal RNA
5. rrfA (b3855): 5S ribosomal RNA

Transcription units:
- rrsA, ileT, alaT, rrlA, rrfA, from promoter rrsAp1 (sigma70), start -292 from rrsA, sequence cagaaaattattttaaatttcctcttgtcaggccggaataactccctataatgcgccaccActgacacggaacaacggcaa; activated by NhaR-Na+, Fis; repressed by ppGpp, DksA, DksA-ppGpp, Lrp-L-leucine. Weak evidence, PMID 12504278, 14526030, 15568992, 15686546, 15590778, 2434021, 8531889, 7517053, 35552441.
- rrsA, ileT, alaT, rrlA, rrfA, from promoter rrsAp2 (sigma70), start -175 from rrsA, sequence ccggcagagaaagcaaaaataaatgcttgactctgtagcgggaaggcgtattatgcacacCccgcgccgctgagaaaaagc; repressed by NhaR-Na+. Unrated evidence, PMID 15590778, 2434021, 15686546, 15568992, 12504278, 8531889, 7517053, 35552441, 14526030.
- rrlA, rrfA, from promoter rrlAp. Weak evidence, PMID 31964733.
- rrsA, ileT, alaT, rrlA, rrfA, from promoter rrsAp (sigma32), start -292 from rrsA, sequence cagaaaattattttaaatttcctcttgtcaggccggaataactccctataatgcgccaccActgacacggaacaacggcaa; activated by Fis; repressed by Lrp-L-leucine, DksA-ppGpp, DksA, ppGpp. Weak evidence, PMID 12504278, 14526030, 15568992, 15686546, 35552441, 15590778, 2434021, 35420137, 8531889, 7517053.
